Possible Homo sapiens genes, matched automatically to the figure's text: C3, C5, C6, CD59

Caption: Factor D in the alternative complement pathway. Factor D is produced by adipocytes and secreted into circulation. Once MASP-3 has cleaved off the propeptide and converted factor D into its mature form, factor D is ready to perform its essential function in both the initiation phase and the amplification phase of the alternative complement pathway. First, factor D cleavage of C3-bound factor B is responsible for generation of the C3(H2O)Bb convertase, which splits C3 into C3b and the pro-inflammatory signaling anaphylatoxin C3a. Second, factor D cleavage of C3b-bound factor B in the amplification loop is responsible for generation of the predominant C3 convertase C3bBb, which amplifies the signal and creates additional C3b and C3a molecules. The classical and lectin complement pathways converge at the amplification loop of the alternative pathway and as such their signals are also amplified by the action of factor D. Besides incorporation into C3 convertase complexes for signal amplification, C3b also functions to opsonize cells for phagocytosis and, via downstream reactions, initiates MAC formation and cell lysis. Inhibition of these activities on self-cell surfaces is controlled by a network of regulatory proteins. Dashed arrows represent the rate-limiting steps. C, complement; DAF, decay-accelerating factor; FB, factor B; FD, factor D; FH, factor H; FI, factor I; MAC, membrane attack complex; P, properdin.
Paper: Complement Factor D as a Strategic Target for Regulating the Alternative Complement Pathway. Jonathan Barratt, et al. Front Immunol. 2021;12:712572. PMC8458797, F1
Pathway figure: Complement Factor D as a Strategic Target for Regulating the Alternative Complement Pathway
